# Daltroban (USAN/INN)
KEGG drug D03642

[Properties]
  Formula: C16H16ClNO4S
  Exact mass: 353.0489
  Mol weight: 353.82

[Efficacy]
  Immunosuppressant, Thromboxane A2 (TXA2) receptor antagonist

[Targets]
  TBXA2R

[Pathways of the targets]
  Neuroactive ligand-receptor interaction (hsa04080)
  Platelet activation (hsa04611)

[Class]
  Anti-allergic agent
  DG01517  Thromboxane A2 receptor antagonist

[Classification]
  Drug groups > Anti-allergic agent > DG01517  Thromboxane A2 receptor antagonist
  Target-based classification of drugs > G Protein-coupled receptors > Rhodopsin family > Thromboxane > TBXA2R

[Cross-references]
  CAS: 79094-20-5
  PubChem: 47205878
  PDB-CCD: A90[PDBj]
  LigandBox: D03642
  J-GLOBAL: J153.943D
